Drug: Patent blue V
KEGG drug D11704

Properties
Formula: (C27H31N2O6S2)2. Ca
Exact mass: 1126.2873
Mol weight: 1127.44

Efficacy
Diagnostic aid (lymphangiography)

Classification
Anatomical Therapeutic Chemical (ATC) classification > V VARIOUS > V04 DIAGNOSTIC AGENTS > V04C OTHER DIAGNOSTIC AGENTS > V04CX Other diagnostic agents > V04CX09 Patent blue

Comment
ATC code: V04CX09

Cross-references
CAS: 3536-49-0
PubChem: 405226570
